Artemether, Lumefantrine Drug Combination
Rattus norvegicus, Comparative Toxicogenomics Database, MeSH D000077611

Artemether, Lumefantrine Drug Combination results in decreased secretion of protein:
- Fshb (PMID 26811345)

Artemether, Lumefantrine Drug Combination results in increased activity of protein:
- Gpt (PMID 24115283)

Effects on cell and tissue processes:
- [Artemether, Lumefantrine Drug Combination affects glutathione metabolic process] which results in decreased abundance of Glutathione, in Uterus (PMID 26811345)
- [Artemether, Lumefantrine Drug Combination affects glutathione metabolic process] which results in decreased abundance of Glutathione, in Ovary (PMID 26811345)
- Artemether, Lumefantrine Drug Combination results in decreased glutathione transferase activity, in Ovary (PMID 26811345)
- [Artemether, Lumefantrine Drug Combination results in increased membrane lipid catabolic process] which results in increased abundance of Malondialdehyde, in Uterus (PMID 26811345)
- Artemether, Lumefantrine Drug Combination results in increased negative regulation of estrogen secretion, in Plasma (PMID 26811345)
- Artemether, Lumefantrine Drug Combination results in increased negative regulation of progesterone secretion, in Plasma (PMID 26811345)
- Artemether, Lumefantrine Drug Combination results in increased negative regulation of superoxide dismutase activity, in Uterus (PMID 26811345)
- Artemether, Lumefantrine Drug Combination results in increased positive regulation of glutathione peroxidase activity, in Uterus (PMID 26811345)
- Artemether, Lumefantrine Drug Combination results in increased positive regulation of hydrogen peroxide biosynthetic process, in Uterus (PMID 26811345)
